MNXR170753: (S)-hydroxynitrile lyase

Reaction: a ketone (MNXM1364674) + hydrogen cyanide (MNXM727657) = a disubstituted aliphatic (S)-hydroxynitrile (MNXM728221)
Mass and charge balanced.
EC numbers: 4.1.2.47 ((S)-hydroxynitrile lyase)

The same reaction in each source database:
- Rhea 56592: a disubstituted aliphatic (S)-hydroxynitrile = a ketone + hydrogen cyanide
